EC 2.7.4.21: inositol-hexakisphosphate kinase (BRENDA) (part 3 of 4)

Function (continued):
- physiological function (islets from patients with T2D (a multifactorial, polygenetic disease) show impaired ATP generation in response to nutrients, in association with mitochondrial dysfunction. The regulation of IP6K1 activity is likely to be a vulnerable point in early disease development); Homo sapiens [Rajasekaran 2018]
- physiological function (isoform IP6K2 is required for p53-mediated apoptosis and modulates the outcome of the p53 response. IP6K2 acts by binding directly to p53 and decreasing expression of proarrest gene targets such as the cyclin-dependent kinase inhibitor p21); Homo sapiens [Koldobskiy 2010]
- physiological function (isoform IP6K2 plays a specific role in regulating cell death. Isoform IP6K2 overexpression, that causes 10 to 20fold increase in IP7 level, enhances cell death); Rattus norvegicus [Azevedo 2011]
- physiological function (isoform P6K2 activity is required for normal development of craniofacial structures, somites, and neural crest cells); Danio rerio [Sarmah 2010]
- physiological function (isozymes AtVip1 and AtVip2 are differentially expressed in plant tissues, suggesting nonredundant or non-overlapping functions in plants. Both AtVip1 and AtVip2 encode proteins capable of restoring InsP7 synthesis in Saccharomyces cerevisiae mutants, AtVip1 and AtVip2 can function as bonafide InsP6 kinases. The plant paralogues of the yeast Vip genes can catalyze the synthesis of InsP7 and correct the phenotypic consequences of a yeast vip1 null mutation); Arabidopsis thaliana [Desai 2014]
- physiological function (isozymes AtVip1 and AtVip2 are differentially expressed in plant tissues, suggesting nonredundant or non-overlapping functions in plants. Both AtVip1 and AtVip2 encode proteins capable of restoring InsP7 synthesis in yeast mutants, thus AtVip1 and AtVip2 can function as bonafide InsP6 kinases. The plant paralogues of the Saccharomyces cerevisiae Vip genes can catalyze the synthesis of InsP7 and correct the phenotypic consequences of a yeast vip1 null mutation); Arabidopsis thaliana [Desai 2014]
- physiological function (levels of both 1D-myo-inositol 1,5-bis(diphosphate) 2,3,4,6-tetrakisphosphate and ATP decrease upon phosphate starvation and subsequently recover during phosphate replenishment); Homo sapiens [Gu 2017]
- physiological function (loss of inositol pyrophosphate synthesis by inositol hexakisphosphate kinase 1 impairs homologous recombination in mammalian cells, leading to increased cell death); Mus musculus [Jadav 2013]
- physiological function (physiological roles of the enzyme (IP6K1) and the associated inositol pyrophosphate metabolism in regulating sensorimotor gating as well as short-term memory); Mus musculus [Kim 2020]
- physiological function (product 5-diphosphoinositol 1,2,3,4,6-pentakisphosphate promotes physiological endocytosis and downstream degradation of Na+/K+-ATPase-alpha1. Deletion of IP6K1 elicits a twofold enrichment of Na+/K+-ATPase-alpha1 in plasma membranes of multiple tissues and cell types. 5-diphosphoinositol 1,2,3,4,6-pentakisphosphate binds the RhoGAP domain of phosphatidylinositol 3-kinase (PI3K) p85alpha to disinhibit its interaction with Na+/K+-ATPase-alpha1. This recruits adaptor protein 2 (AP2) and triggers the clathrin-mediated endocytosis of Na+/K+-ATPase-alpha1); Mus musculus [Chin 2020]
- physiological function (the enzyme (IP6K1) integrates glucose metabolism and insulin exocytosis); Mus musculus, Homo sapiens [Rajasekaran 2018]
- physiological function (the enzyme (IP6K1) physiologically regulates neuronal migration by binding to alpha-actinin and influencing phosphorylation of both focal adhesion kinase and alpha-actinin through its product 5-diphosphoinositol pentakisphosphate); Mus musculus [Fu 2017]
- physiological function (the enzyme is a key component for inositol polyphosphate turnover. The kinase activity of AtIPK2 is required for pollen development, pollen tube guidance and embryogenesis, requirement of inositol polyphosphate signaling in plant sexual reproduction. Isozymes AtIPK2alpha and AtIPK2beta act redundantly during pollen development, pollen tube guidance and embryogenesis); Arabidopsis thaliana [Zhan 2015]
- physiological function (the enzyme is important in numerous areas of cell physiology such as DNA repair and glucose homeostasis. It is implicated in the pathology of diabetes and other human diseases); Homo sapiens [Wormald 2017]
- physiological function (the enzyme is involved in early cytoskeleton remodeling events during cancer progression and essential for 4-nitroquinoline-1-oxide-induced invasive carcinoma); Mus musculus [Jadav 2016]
- physiological function (the enzyme promotes cell death of anterior horn cells in the spinal cord of patients with amyotrophic lateral sclerosis); Homo sapiens [Nagata 2020]
- physiological function modulation of Kcs1 controls INO1 transcription by regulating synthesis of inositol diphosphates, model of regulation of INO1 transcription by Kcs1 and inositol diphosphates, overview. bZIP and inositol pyrophosphate kinase (DINS) domains of enzyme Kcs1 are required for INO1 transcription. The Kcs1 protein, but not transcription, is regulated in response to inositol; Saccharomyces cerevisiae [Ye 2013]

Expression:
- IP6K1 knockdown in MEF cells; Mus musculus [Rao 2014]
- up-regulated (IP6K3 is upregulated by dexamethasone. Ip6k3 expression is elevated under diabetic, fasting, and disuse conditions in mouse skeletal muscles); Homo sapiens, Mus musculus [Moritoh 2016]

Localisation:
- IP6K1 exhibits dual localization in the cytoplasm and nucleus; Mus musculus [Yu 2016]
- cytoplasm; Homo sapiens, Mus musculus [Morrison 2005, Ghosh 2013, Yu 2016]
- cytoplasm (comparable amounts of activity in the nucleus and cytoplasm); Mus musculus [Saiardi 2001]
- cytoplasm (isoform InsP6K2 is localized mainly in the cytoplasm of lymphoblast cells from patients with Huntington disease); Homo sapiens [Nagata 2011]
- cytoplasm (predominate in cytoplasm with only modest nuclear levels); Homo sapiens [Saiardi 2001]
- cytoplasmic vesicle (low level of activity); Homo sapiens [Saiardi 2001]
- cytosol; Mus musculus, Homo sapiens, Rattus norvegicus [Bhandari 2008, Wundenberg 2014]
- cytosol (enzyme InsP6K2 is translocated from the nucleus to the cytosol during apoptosis); Homo sapiens [Nagata 2016]
- endosome; Dictyostelium discoideum, Mus musculus, Homo sapiens [Chanduri 2016]
- mitochondrion; Homo sapiens [Nagata 2005]
- nucleus; Mus musculus, Homo sapiens, Rattus norvegicus [Bhandari 2008, Wundenberg 2014]
- nucleus (after treatment of transfected cells (fusion protein consisting of IKPK2 and enhanced green fluorescent protein) with interferon-beta the protein translocated to the nucleus, additionally treatment of HEK-293T cells with tamoxifen (30 microM, 24 h) causes translocation of IHPK2 into the condensing nucleus, transfection with NLS-eGFP results in restricted expression of the fusion protein in the cytoplasm in untreated and in apoptotic cells); Homo sapiens [Morrison 2005]
- nucleus (comparable amounts of activity in the nucleus and cytoplasm); Mus musculus [Saiardi 2001]
- nucleus (cytotoxicity is associated with a translocation of InsP6K2 from nuclei to mitochondria); Homo sapiens [Nagata 2005]
- nucleus (enzyme IP6K1 requires phosphatidic acid binding for nuclear localization and repression of mIno1 transcription. Deletion of the Q2 domain results in decreased nuclear localization in more than 60% of cells); Mus musculus [Yu 2016]
- nucleus (enzyme InsP6K2 is translocated from the nucleus to the cytosol during apoptosis); Homo sapiens [Nagata 2016]
- nucleus (isoform InsP6K2 is localized mainly in the nucleus of normal lymphoblast cells); Homo sapiens [Nagata 2011]
- nucleus (predominate in cytoplasm with only modest nuclear levels); Homo sapiens [Saiardi 2001]
- perinuclear space; Homo sapiens [Morrison 2005]
- plasma membrane; Homo sapiens, Mus musculus [Rojas 2019]

Source tissue:
- NIH-OVCAR-3 ovarian carcinoma cell; Homo sapiens [Morrison 2002]
- in vitro and in vivo analysis of pollen germination and pollen tube growth of wild-type and mutant strains, detection of pollen tube guidance in cross-pollination, overview; Arabidopsis thaliana [Zhan 2015]
- 3T3-L1 cell; Mus musculus [Ghoshal 2016]
- adipocyte; Mus musculus [Ghoshal 2016]
- anterior horn cell (of the mammalian spinal cord); Homo sapiens [Nagata 2020]
- anterior horn cell (spinal cord); Homo sapiens [Nagata 2016]
- blood; Homo sapiens [Wundenberg 2014]
- blood platelet; Mus musculus [Ghosh 2013]
- brain; Homo sapiens, Mus musculus, Rattus norvegicus [Saiardi 1999, Voglmaier 1996, Saiardi 2001, Azevedo 2011, Rojas 2019]
- brain (coexpression with Hsp90); Mus musculus [Chakraborty 2008]
- brain (high expression); Mus musculus [Chakraborty 2014]
- brain (immunohistochemic analysis of the enzyme in wild-type and mutant mouse brains, overview); Mus musculus [Fu 2015]
- brain cortex; Mus musculus [Chakraborty 2014]
- cerebellar granule cell; Mus musculus [Nagpal 2018]
- cerebellum; Mus musculus [Saiardi 2001, Fu 2015]
- cerebellum (highest activity occurs in Purkinje cells with somewhat lower levels in granule cells. In hippocampus substantial densities occur in CA1-CA4 layers of the hippocampus as well as the dentate gyrus); Homo sapiens [Saiardi 2001]
- colorectal cancer cell; Homo sapiens [Koldobskiy 2010]
- embryo; Danio rerio [Sarmah 2010]
- embryonic fibroblast; Mus musculus [Rojas 2019]
- follicular thyroid cancer cell; Homo sapiens [Albert 1997]
- gametophyte (male, isozymes AtIPK2alpha and AtIPK2beta have overlapping expression in male gametophyte); Arabidopsis thaliana [Zhan 2015]
- HCT-116 cell; Homo sapiens [Koldobskiy 2010, Gu 2017, Wilson 2019]
- heart (faintly expressed); Mus musculus [Saiardi 1999]
- heart (weak activity); Rattus norvegicus [Voglmaier 1996]
- HEK-293 cell; Homo sapiens [Nagata 2005, Nagata 2011, Rojas 2019]
- HeLa cell; Homo sapiens [Nagata 2005]
- hippocampus; Homo sapiens, Mus musculus [Saiardi 2001, Chakraborty 2014, Kim 2020]
- HL-60 cell; Homo sapiens [Nagata 2005]
- JURKAT cell; Homo sapiens [Albert 1997, Nagata 2005]
- kidney (coexpression with Hsp90); Mus musculus [Chakraborty 2008]
- kidney (faintly expressed); Mus musculus [Saiardi 1999]
- kidney (low activity); Homo sapiens [Saiardi 1999]
- kidney (moderate activity); Homo sapiens [Saiardi 2001]
- kidney (weak); Rattus norvegicus [Voglmaier 1996]
- leaf; Arabidopsis thaliana [Desai 2014]
- liver (low activity); Homo sapiens [Saiardi 1999]
- liver (weak activity); Rattus norvegicus [Voglmaier 1996]
- lung; Homo sapiens [Saiardi 1999]
- lung (faintly expressed); Mus musculus [Saiardi 1999]
- lymphoblast; Homo sapiens [Nagata 2011]
- macrophage; Mus musculus [Chanduri 2016]
- MC-3T3 cell (MC-3T3 osteoblasts express IP6K1 and IP6K2 mRNA more than 25fold more abundantly than IP6K3); Mus musculus [Niger 2013]
- MC-3T3 cell (MC3T3 osteoblasts express IP6K1 and IP6K2 mRNA more than 25fold more abundantly than IP6K3); Mus musculus [Niger 2013]
- MEF cell; Mus musculus [Jadav 2013, Chanduri 2016, Ghosh 2013, Jadav 2016, Yu 2016]
- MEF cell (inositol hexakisphosphate kinase 3 is highly expressed at the leading edge of migrating cells); Homo sapiens, Mus musculus [Rojas 2019]
- megakaryocyte; Mus musculus [Ghosh 2013]
- mesenchymal stem cell; Mus musculus [Zhang 2014]
- mesenchyme; Mus musculus [Zhang 2014]
- myotube (high activity); Homo sapiens, Mus musculus [Moritoh 2016]
- neuron; Homo sapiens [Saiardi 2001]
- neutrophil; Mus musculus, Homo sapiens [Prasad 2011]
- NIH-3T3 cell; Mus musculus [Albert 1997]
- oocyte; Xenopus sp. [Schell 1999]
- osteoblast; Mus musculus [Niger 2013]
- osteocyte; Mus musculus [Niger 2013]
- ovary (cell culture); Cricetulus griseus [Albert 1997]
- ovary cancer cell; Homo sapiens [Morrison 2005]
- OVCAR-3 cell; Homo sapiens [Nagata 2005]
- pancreatic beta cell; Mus musculus, Homo sapiens [Rajasekaran 2018]
- pollen; Arabidopsis thaliana [Zhan 2015]
- Purkinje cell (isozyme IP6K3 is highly concentrated in the brain in cerebellar Purkinje cells); Mus musculus [Fu 2015]
- root; Arabidopsis thaliana [Desai 2014]
- seed; Arabidopsis thaliana [Desai 2014]
- seedling; Arabidopsis thaliana [Desai 2014]
- SH-SY5Y cell; Homo sapiens [Rojas 2019]
- skeletal muscle (high activity); Homo sapiens, Mus musculus [Moritoh 2016]
- spinal cord (anterior horn cell); Homo sapiens [Nagata 2020]
- spinal cord (co-localization with phosphorylated TDP-43 of InsP6K2 in the cytoplasm of anterior horn cells of the spinal cord); Homo sapiens [Nagata 2016]
- spleen (faintly expressed); Mus musculus [Saiardi 1999]
- testis; Mus musculus [Saiardi 1999]
- testis (low activity); Homo sapiens [Saiardi 1999]
- thymus; Rattus norvegicus [Voglmaier 1996]

Post-translational modification:
- phosphoprotein (the phosphorylation of IP6K1 at a PKC/PKA motif modulates its interaction with PLIN1 and lipolysis. GST-IP6K1 phosphorylation in HEK293 cells is enhanced by forskolin-mediated PKA activation. Endogenous IP6K1 phosphorylation in HEK293 cells is enhanced to a greater extent by PKC activation compared to PKA activation as evidenced by PMA and FSK treatments. No phosphorylation of IP6K1 mutant S118A-S121A in HEK293 cells); Mus musculus [Ghoshal 2016]

Variants:
- IP6K3 knockdown HEK293 cells are generated by lentiviral transduction. Diminished cerebellar synapses in IP6K3 mutants; Mus musculus [Fu 2015]
- NLS (nuclear localization sequence) mutant of IHPK2 (4 point mutations in the NLS) remains in the cytoplasm, even after interferon-beta treatment; Homo sapiens [Morrison 2005]
- construction of IP6K1 knockout MEF cells. Deletion of the Q2 domain results in decreased nuclear localization in more than 60% of cells; Mus musculus [Yu 2016]
- construction of a atipk2alpha/atipk2beta double mutant with male gametophyte and embryogenesis defects, the mutant cannot be rescued by either catalytically inactive or substrate specificity-altered variants of AtIPK2beta. The single knock-out mutant of atipk2alpha is indistinguishable from the wild-type. Transmission analysis of atipk2alpha and atipk2beta mutant alleles and Segregation analysis of atipk2alpha and atipk2beta mutants, overview. Complementation analysis of the atipk2alpha/atipk2beta double mutant, development-defective phenotype; Arabidopsis thaliana [Zhan 2015]
- construction of a atipk2alpha/atipk2beta double mutant with male gametophyte and embryogenesis defects, the mutant cannot be rescued by either catalytically inactive or substrate specificity-altered variants of AtIPK2beta. The single knock-out mutant of atipk2beta is indistinguishable from the wild-type. Transmission analysis of atipk2alpha and atipk2beta mutant alleles and Segregation analysis of atipk2alpha and atipk2beta mutants, overview. Complementation analysis of the atipk2alpha/atipk2beta double mutant, development-defective phenotype; Arabidopsis thaliana [Zhan 2015]
- construction of an Entamoeba histolytica hybrid IP6K/IP3K chimeric hybrid through molecular modeling and mutagenesis; Entamoeba histolytica [Wang 2014b]
- construction of an N-terminally truncated mutant PPIP5K2KD comprising residues 41-366; Homo sapiens [Wang 2014a]
- construction of an inactive enzyme mutant, overexpression of wild-type IHPK2 sensitizes ovarian carcinoma cell lines to the growth-suppressive and apoptotic effects of interferon beta, IFN-alpha2, and gamma-irradiation. Expression of a kinase-dead mutant abrogates 50% of the apoptosis induced by IFN-beta; Mus musculus [Morrison 2007]
- depletion of IP6K2 in HEK-293 cells by RNAi leads to 40-50% reduced cell death, overview. Deletion mapping of IP6K2 to identify HSP90-binding motif, overview. The yeast Saccharomyces cerevisiae possesses constitutive and inducible homologues of HSP90, designated HSC82 and HSP82, respectively. In HSC82 KO yeast, IP6K activity is 2.5fold higher than murine wild-type, in yeast HSP82 null mutant, IP6K catalytic activity is increased but to a lesser extent. Overexpression of HSP90 markedly reduces IP6K catalytic activity in HEK-293 cells; Mus musculus [Chakraborty 2008]
- gene deletion of IP6K1 in mice leads to markedly diminished production of inositol diphosphates. Male mutant mice are sterile with defects in spermiogenesis. Mutant mice are smaller than wild-type despite normal food intake. The mutants display markedly lower circulating insulin, phenotype, overview; Mus musculus [Bhandari 2008]
- generation of enzyme-deficient Ip6k1-/- mice, phenotype, overview; Mus musculus [Ghosh 2013]
- generation of gene Ip6k1 knockout mutant cells; Mus musculus, Homo sapiens [Chanduri 2016]
- D292A (site-directed mutagenesis, inactive mutant); Arabidopsis thaliana [Desai 2014]
- E192G (site-directed mutagenesis); Homo sapiens [Wang 2014a]
- E192Q (site-directed mutagenesis); Homo sapiens [Wang 2014a]
- K103A (site-directed mutagenesis); Homo sapiens [Wang 2014a]
- K213A (site-directed mutagenesis); Homo sapiens [Wang 2014a]
- K217A (a kinase-dead mutant IP6K3, the catalytically inactive IP6K3 K217A mutant binds spectrin/adducin similarly to the wild-type enzyme); Mus musculus [Fu 2015]
- K226A/S334A (catalytically inactive); Mus musculus [Jadav 2013]
- K248A (the mutant shows a reduction in 1D-myo-inositol hexakisphosphate-stimulated ATPase activity of isofom PPIP5K2. The mutant shows a significant reduction in the rate of 1D-myo-inositol phosphate-independent ATPase activity of isofom PPIP5K2); Homo sapiens [Weaver 2013]
- K54A (site-directed mutagenesis); Homo sapiens [Wang 2014a]
- R133A (mutation of IP6K2 in its putative HSP90-binding motif, mutation of Arg133 abolishes IP6K2-HSP90 binding); Mus musculus [Chakraborty 2008]
- R136A (mutation of IP6K2 in its putative HSP90-binding motif, mutation of Arg136 abolishes IP6K2-HSP90 binding); Mus musculus [Chakraborty 2008]
- R213A (the mutant shows a reduction in 1D-myo-inositol hexakisphosphate-stimulated ATPase activity of isofom PPIP5K2); Homo sapiens [Weaver 2013]
- R332A (2.4-4fold larger net formation of 1D-myo-inositol 5-diphosphate 1,2,3,4,6-pentakisphosphate, but mutation nearly completely impaires its hydrolysis); Homo sapiens [Gu 2017]
- R388A (2.4-4fold larger net formation of 1D-myo-inositol 5-diphosphate 1,2,3,4,6-pentakisphosphate, but mutation nearly completely impaires its hydrolysis); Homo sapiens [Gu 2017]
- R837H (variant R837H segregates with DFNB100-associated hearing loss. Mutation reduces the phosphatase activity of PPIP5K2 and elevates its kinase activity); Homo sapiens [Yousaf 2018]
- S118A/S121A (site-directed mutagenesis, no phosphorylation of IP6K1 mutant S118A-S121A in HEK293 cells. The mutant does not efficiently bind Myc-PLIN1 in HEK293 cells); Mus musculus [Ghoshal 2016]
- S347A/S359A (no IHPK2 activity); Homo sapiens [Morrison 2007]
- S347A/S359A (site-directed mutagenesis, the mutant displays 3.5fold greater TAK1 activation following TNF-alpha, the mutant demonstrates a 6-10fold increase in NF-kappaB DNA binding following TNF-alpha compared with wild type IHPK2-expressing cells in which NF-kappa B DNA binding is inhibited); Mus musculus [Morrison 2007]
- S85A (site-directed mutagenesis, the mutation does not influence its binding to Myc-PLIN1 in HEK293 cells); Mus musculus [Ghoshal 2016]
- W131A (mutation of IP6K2 in its putative HSP90-binding motif, mutation of Trp131 modestly diminishes IP6K2-HSP90 binding, the catalytically impaired IP6K2-W131A does not induce cell death); Mus musculus [Chakraborty 2008]

Subunits:
- Vip1 domain organization; Arabidopsis thaliana [Desai 2014]
- Vip2 domain organization; Arabidopsis thaliana [Desai 2014]
- enzyme structure determinaion and comparisons, similarities to enzymes human IP3KA, human IP6K, and Saccharomyces cerevisiae IPMK, overview; Entamoeba histolytica [Wang 2014b]
- x * 190000, SDS-PAGE, recombinant protein; Homo sapiens [Nair 2018]
- x * 50000, isoform IP6K1, SDS-PAGE; Mus musculus [Jadav 2013]
- x * 50000, isoform InsP6K2, SDS-PAGE; Homo sapiens [Nagata 2011]
- x * 55000, SDS-PAGE; Mus musculus [Ghosh 2013, Jadav 2016]
- monomer (1 * 54000, SDS-PAGE); Rattus norvegicus [Voglmaier 1996]
- monomer (gel filtration and sequence calculation); Entamoeba histolytica [Wang 2014b]

References:
[Saiardi 1999] Saiardi, A.; Erdjument-Bromage, H.; Snowman, A.M.; Tempst, P.; Snyder, S.H. Synthesis of diphosphoinositol pentakisphosphate by a newly identified family of higher inositol polyphosphate kinases (1999), Curr. Biol., 9, 1323-1326.
[Voglmaier 1996] Voglmaier, S.M.; Bembenek, M.E.; Kaplin, A.I.; Dorman, G.; Olszewski, J.D.; Prestwich, G.D.; Snyder, S.H. Purified inositol hexakisphosphate kinase is an ATP synthase: diphosphoinositol pentakisphosphate as a high-energy phosphate donor (1996), Proc. Natl. Acad. Sci. USA, 93, 4305-4310.
[Albert 1997] Albert, C.; Safrany, S.T.; Bembenek, M.E.; Reddy, K.M.; Reddy, K.K.; Falck, J.R.; Br๖cker, M.; Shears, S.B.; Mayr, G.W. Biological variability in the structures of diphosphoinositol polyphosphates in Dictyostelium discoideum and mammalian cells (1997), Biochem. J., 327, 553-560.
[Saiardi 2001] Saiardi, A.; Nagata, E.; Luo, H.R.; Snowman, A.M.; Snyder, S.H. Identification and characterization of a novel inositol hexakisphosphate kinase (2001), J. Biol. Chem., 276, 39179-39185.
[Morrison 2005] Morrison, B.H.; Tang, Z.; Jacobs, B.S.; Bauer, J.A.; Lindner, D.J. Apo2L/TRAIL induction and nuclear translocation of inositol hexakisphosphate kinase 2 during IFN-beta-induced apoptosis in ovarian carcinoma (2005), Biochem. J., 385, 595-603.
[Schell 1999] Schell, M.J.; Letcher, A.J.; Brearley, C.A.; Biber, J.; Murer, H.; Irvine, R.F. PiUS (Pi uptake stimulator) is an inositol hexakisphosphate kinase (1999), FEBS Lett., 461, 169-172.
[Nagata 2005] Nagata, E.; Luo, H.R.; Saiardi, A.; Bae, B.I.; Suzuki, N.; Snyder, S.H. Inositol hexakisphosphate kinase-2, a physiologic mediator of cell death (2005), J. Biol. Chem., 280, 1634-1640.
[Morrison 2002] Morrison, B.H.; Bauer, J.A.; Hu, J.; Grane, R.W.; Ozdemir, A.M.; Chawla-Sarkar, M.; Gong, B.; Almasan, A.; Kalvakolanu, D.V.; Lindner, D.J. Inositol hexakisphosphate kinase 2 sensitizes ovarian carcinoma cells to multiple cancer therapeutics (2002), Oncogene, 21, 1882-1889.
[Morrison 2007] Morrison, B.H.; Bauer, J.A.; Lupica, J.A.; Tang, Z.; Schmidt, H.; DiDonato, J.A.; Lindner, D.J. Effect of inositol hexakisphosphate kinase 2 on transforming growth factor beta-activated kinase 1 and NF-kappaB activation (2007), J. Biol. Chem., 282, 15349-15356.
[Chakraborty 2008] Chakraborty, A.; Koldobskiy, M.A.; Sixt, K.M.; Juluri, K.M.; Mustafa, A.K.; Snowman, A.M.; van Rossum, D.B.; Patterson, R.L.; Snyder, S.H. HSP90 regulates cell survival via inositol hexakisphosphate kinase-2 (2008), Proc. Natl. Acad. Sci. USA, 105, 1134-1139.
[Bhandari 2008] Bhandari, R.; Juluri, K.R.; Resnick, A.C.; Snyder, S.H. Gene deletion of inositol hexakisphosphate kinase 1 reveals inositol pyrophosphate regulation of insulin secretion, growth, and spermiogenesis (2008), Proc. Natl. Acad. Sci. USA, 105, 2349-2353.
[Azevedo 2011] Azevedo, C.; Szijgyarto, Z.; Saiardi, A. The signaling role of inositol hexakisphosphate kinases (IP6Ks) (2011), Adv. Enzyme Regul., 51, 74-82.
[Weaver 2013] Weaver, J.D.; Wang, H.; Shears, S.B. The kinetic properties of a human PPIP5K reveal that its kinase activities are protected against the consequences of a deteriorating cellular bioenergetic environment (2013), Biosci. Rep., 33, e00022.
[Nagata 2011] Nagata, E.; Saiardi, A.; Tsukamoto, H.; Okada, Y.; Itoh, Y.; Satoh, T.; Itoh, J.; Margolis, R.L.; Takizawa, S.; Sawa, A.; Takagi, S. Inositol hexakisphosphate kinases induce cell death in Huntington disease (2011), J. Biol. Chem., 286, 26680-26686.
[Jadav 2013] Jadav, R.S.; Chanduri, M.V.; Sengupta, S.; Bhandari, R. Inositol pyrophosphate synthesis by inositol hexakisphosphate kinase 1 is required for homologous recombination repair (2013), J. Biol. Chem., 288, 3312-3321.
[Chakraborty 2014] Chakraborty, A.; Latapy, C.; Xu, J.; Snyder, S.H.; Beaulieu, J.M. Inositol hexakisphosphate kinase-1 regulates behavioral responses via GSK3 signaling pathways (2014), Mol. Psychiatry, 19, 284-293.
[Prasad 2011] Prasad, A.; Jia, Y.; Chakraborty, A.; Li, Y.; Jain, S.K.; Zhong, J.; Roy, S.G.; Loison, F.; Mondal, S.; Sakai, J.; Blanchard, C.; Snyder, S.H.; Luo, H.R. Inositol hexakisphosphate kinase 1 regulates neutrophil function in innate immunity by inhibiting phosphatidylinositol-(3,4,5)-trisphosphate signaling (2011), Nat. Immunol., 12, 752-760.
[Sarmah 2010] Sarmah, B.; Wente, S.R. Inositol hexakisphosphate kinase-2 acts as an effector of the vertebrate Hedgehog pathway (2010), Proc. Natl. Acad. Sci. USA, 107, 19921-19926.
[Koldobskiy 2010] Koldobskiy, M.A.; Chakraborty, A.; Werner, J.K.; Snowman, A.M.; Juluri, K.R.; Vandiver, M.S.; Kim, S.; Heletz, S.; Snyder, S.H. p53-mediated apoptosis requires inositol hexakisphosphate kinase-2 (2010), Proc. Natl. Acad. Sci. USA, 107, 20947-20951.
[Zhang 2014] Zhang, Z.; Liang, D.; Gao, X.; Zhao, C.; Qin, X.; Xu, Y.; Su, T.; Sun, D.; Li, W.; Wang, H.; Liu, B.; Cao, F. Selective inhibition of inositol hexakisphosphate kinases (IP6Ks) enhances mesenchymal stem cell engraftment and improves therapeutic efficacy for myocardial infarction (2014), Basic Res. Cardiol., 109, 417.
[Wundenberg 2014] Wundenberg, T.; Grabinski, N.; Lin, H.; Mayr, G.W. Discovery of InsP6-kinases as InsP6-dephosphorylating enzymes provides a new mechanism of cytosolic InsP6 degradation driven by the cellular ATP/ADP ratio (2014), Biochem. J., 462, 173-184.
[Chanduri 2016] Chanduri, M.; Rai, A.; Malla, A.B.; Wu, M.; Fiedler, D.; Mallik, R.; Bhandari, R. Inositol hexakisphosphate kinase 1 (IP6K1) activity is required for cytoplasmic dynein-driven transport (2016), Biochem. J., 473, 3031-3047.
[Ghosh 2013] Ghosh, S.; Shukla, D.; Suman, K.; Lakshmi, B.J.; Manorama, R.; Kumar, S.; Bhandari, R. Inositol hexakisphosphate kinase 1 maintains hemostasis in mice by regulating platelet polyphosphate levels (2013), Blood, 122, 1478-1486.
[Jadav 2016] Jadav, R.S.; Kumar, D.; Buwa, N.; Ganguli, S.; Thampatty, S.R.; Balasubramanian, N.; Bhandari, R. Deletion of inositol hexakisphosphate kinase 1 (IP6K1) reduces cell migration and invasion, conferring protection from aerodigestive tract carcinoma in mice (2016), Cell. Signal., 28, 1124-1136.
[Wang 2014a] Wang, H.; Godage, H.Y.; Riley, A.M.; Weaver, J.D.; Shears, S.B.; Potter, B.V. Synthetic inositol phosphate analogs reveal that PPIP5K2 has a surface-mounted substrate capture site that is a target for drug discovery (2014), Chem. Biol., 21, 689-699.
[Ghoshal 2016] Ghoshal, S.; Tyagi, R.; Zhu, Q.; Chakraborty, A. Inositol hexakisphosphate kinase-1 interacts with perilipin1 to modulate lipolysis (2016), Int. J. Biochem. Cell Biol., 78, 149-155.
[Ye 2013] Ye, C.; Bandara, W.M.; Greenberg, M.L. Regulation of inositol metabolism is fine-tuned by inositol pyrophosphates in Saccharomyces cerevisiae (2013), J. Biol. Chem., 288, 24898-24908.
[Yu 2016] Yu, W.; Ye, C.; Greenberg, M.L. Inositol hexakisphosphate kinase 1 (IP6K1) regulates inositol synthesis in mammalian cells (2016), J. Biol. Chem., 291, 10437-10444.
[Niger 2013] Niger, C.; Luciotti, M.A.; Buo, A.M.; Hebert, C.; Ma, V.; Stains, J.P. The regulation of runt-related transcription factor 2 by fibroblast growth factor-2 and connexin43 requires the inositol polyphosphate/protein kinase Cdelta cascade (2013), J. Bone Miner. Res., 28, 1468-1477.
[Fu 2015] Fu, C.; Xu, J.; Li, R.J.; Crawford, J.A.; Khan, A.B.; Ma, T.M.; Cha, J.Y.; Snowman, A.M.; Pletnikov, M.V.; Snyder, S.H. Inositol hexakisphosphate kinase-3 regulates the morphology and synapse formation of cerebellar Purkinje cells via spectrin/adducin (2015), J. Neurosci., 35, 11056-11067.
[Nagata 2016] Nagata, E.; Nonaka, T.; Moriya, Y.; Fujii, N.; Okada, Y.; Tsukamoto, H.; Itoh, J.; Okada, C.; Satoh, T.; Arai, T.; Hasegawa, M.; Takizawa, S. Inositol hexakisphosphate kinase 2 promotes cell death in cells with cytoplasmic TDP-43 aggregation (2016), Mol. Neurobiol., 53, 5377-5383.
[Wang 2014b] Wang, H.; DeRose, E.F.; London, R.E.; Shears, S.B. IP6K structure and the molecular determinants of catalytic specificity in an inositol phosphate kinase family (2014), Nat. Commun., 5, 4178.
[Desai 2014] Desai, M.; Rangarajan, P.; Donahue, J.L.; Williams, S.P.; Land, E.S.; Mandal, M.K.; Phillippy, B.Q.; Perera, I.Y.; Raboy, V.; Gillaspy, G.E. Two inositol hexakisphosphate kinases drive inositol pyrophosphate synthesis in plants (2014), Plant J., 80, 642-653.
[Zhan 2015] Zhan, H.; Zhong, Y.; Yang, Z.; Xia, H. Enzyme activities of Arabidopsis inositol polyphosphate kinases AtIPK2? and AtIPK2? are involved in pollen development, pollen tube guidance and embryogenesis. (2015), Plant J., 82, 758-771.
[Rao 2014] Rao, F.; Xu, J.; Khan, A.B.; Gadalla, M.M.; Cha, J.Y.; Xu, R.; Tyagi, R.; Dang, Y.; Chakraborty, A.; Snyder, S.H. Inositol hexakisphosphate kinase-1 mediates assembly/disassembly of the CRL4-signalosome complex to regulate DNA repair and cell death (2014), Proc. Natl. Acad. Sci. USA, 111, 16005-16010.
[Nair 2018] Nair, V.; Gu, C.; Janoshazi, A.; Jessen, H.; Wang, H.; Shears, S. Inositol pyrophosphate synthesis by diphosphoinositol pentakisphosphate kinase-1 is regulated by phosphatidylinositol(4,5)bisphosphate (2018), Biosci. Rep., 38, BSR20171549 .
[Rajasekaran 2018] Rajasekaran, S.S.; Kim, J.; Gaboardi, G.C.; Gromada, J.; Shears, S.B.; Dos Santos, K.T.; Nolasco, E.L.; Ferreira, S.S.; Illies, C.; Koehler, M.; Gu, C.; Ryu, S.H.; Martins, J.O.; Dare, E.; Barker, C.J.; Berggren, P.O. Inositol hexakisphosphate kinase 1 is a metabolic sensor in pancreatic beta-cells (2018), Cell. Signal., 46, 120-128 .
[Gu 2017] Gu, C.; Nguyen, H.N.; Hofer, A.; Jessen, H.J.; Dai, X.; Wang, H.; Shears, S.B. The significance of the bifunctional kinase/phosphatase activities of diphosphoinositol pentakisphosphate kinases (PPIP5Ks) for coupling inositol pyrophosphate cell signaling to cellular phosphate homeostasis (2017), J. Biol. Chem., 292, 4544-4555 .
[Wilson 2019] Wilson, M.S.; Jessen, H.J.; Saiardi, A. The inositol hexakisphosphate kinases IP6K1 and -2 regulate human cellular phosphate homeostasis, including XPR1-mediated phosphate export (2019), J. Biol. Chem., 294, 11597-11608 .
[Nagpal 2018] Nagpal, L.; Fu, C.; Snyder, S.H. Inositol hexakisphosphate kinase-2 in cerebellar granule cells regulates Purkinje cells and motor coordination via protein 4.1N (2018), J. Neurosci., 38, 7409-7419 .
[Nagata 2020] Nagata, E.; Fujii, N.; Kohara, S.; Okada, C.; Satoh, T.; Takekoshi, S.; Takao, M.; Mihara, B.; Takizawa, S. Inositol hexakisphosphate kinase 2 promotes cell death of anterior horn cells in the spinal cord of patients with myotrophic lateral sclerosis (2020), Mol. Biol. Rep., 47, 6479-6485 .
[Kim 2020] Kim, M.G.; Zhang, S.; Park, H.; Park, S.J.; Kim, S.; Chung, C. Inositol hexakisphosphate kinase-1 is a key mediator of prepulse inhibition and short-term fear memory (2020), Mol. Brain, 13, 72 .
[Yousaf 2018] Yousaf, R.; Gu, C.; Ahmed, Z.M.; Khan, S.N.; Friedman, T.B.; Riazuddin, S.; Shears, S.B.; Riazuddin, S. Mutations in diphosphoinositol-pentakisphosphate kinase PPIP5K2 are associated with hearing loss in human and mouse (2018), PLoS Genet., 14, e1007297 .
[Wormald 2017] Wormald, M.; Liao, G.; Kimos, M.; Barrow, J.; Wei, H. Development of a homogenous high-throughput assay for inositol hexakisphosphate kinase 1 activity (2017), PLoS ONE, 12, e0188852 .
[Fu 2017] Fu, C.; Xu, J.; Cheng, W.; Rojas, T.; Chin, A.C.; Snowman, A.M.; Harraz, M.M.; Snyder, S.H. Neuronal migration is mediated by inositol hexakisphosphate kinase 1 via alpha-actinin and focal adhesion kinase (2017), Proc. Natl. Acad. Sci. USA, 114, 2036-2041 .
[Rojas 2019] Rojas, T.; Cheng, W.; Gao, Z.; Liu, X.; Wang, Y.; Malla, A.P.; Chin, A.C.; Romer, L.H.; Snyder, S.H.; Fu, C. Inositol hexakisphosphate kinase 3 promotes focal adhesion turnover via interactions with dynein intermediate chain 2 (2019), Proc. Natl. Acad. Sci. USA, 116, 3278-3287 .
[Chin 2020] Chin, A.; Gao, Z.; Riley, A.; Furkert, D.; Wittwer, C.; Dutta, A.; Rojas, T.; Semenza, E.; Felder, R.; Pluznick, J.; Jessen, H.; Fiedler, D.; Potter, B.; Snyder, S.; Fu, C. The inositol pyrophosphate 5-InsP7drives sodium-potassium pump degradation by relieving an autoinhibitory domain of PI3K p85alpha (2020), Sci. Adv., 6, eabb8542 .
[Moritoh 2016] Moritoh, Y.; Oka, M.; Yasuhara, Y.; Hozumi, H.; Iwachidow, K.; Fuse, H.; Tozawa, R. Inositol hexakisphosphate kinase 3 regulates metabolism and lifespan in mice (2016), Sci. Rep., 6, 32072 .